LYZL1 (Homo sapiens): relations recorded in Recon X
Pathway Commons derived these pairs by rule from the database's reactions. Any PMIDs belong to those reactions, and may not test the pair.

LYZL1 catalyses a step that follows the step catalysed by AMY1A [PMID 385176, 890964, 8528071]; AMY1B [PMID 385176, 890964, 8528071]; AMY1C [PMID 385176, 890964, 8528071]; AMY2A [PMID 385176, 890964, 8528071]; AMY2B [PMID 385176, 890964, 8528071]; FASN [PMID 385176, 890964, 3109378, 8528071]; LCT [PMID 385176, 890964, 5774109, 8528071]; MGAM [PMID 385176, 890964, 1560017, 3143729, 8528071]; SI [PMID 385176, 890964, 1560017, 3143729, 8528071]; SLC2A1 [PMID 385176, 890964, 1701966, 2182619, 2656669, 3103217 and 26 more]; SLC2A10 [PMID 385176, 890964, 1701966, 2182619, 2656669, 3103217 and 26 more]; SLC2A11 [PMID 385176, 890964, 1701966, 2182619, 2656669, 3103217 and 26 more]; SLC2A12 [PMID 385176, 890964, 1701966, 2182619, 2656669, 3103217 and 26 more]; SLC2A14 [PMID 385176, 890964, 1701966, 2182619, 2656669, 3103217 and 26 more]; SLC2A2 [PMID 385176, 890964, 1701966, 2182619, 2656669, 3103217 and 26 more]; SLC2A3 [PMID 385176, 890964, 1701966, 2182619, 2656669, 3103217 and 26 more]; SLC2A4 [PMID 385176, 890964, 1701966, 2182619, 2656669, 3103217 and 26 more]; SLC2A6 [PMID 385176, 890964, 1701966, 2182619, 2656669, 3103217 and 26 more]; SLC2A7 [PMID 385176, 890964, 1701966, 2182619, 2656669, 3103217 and 26 more]; SLC2A8 [PMID 385176, 890964, 1701966, 2182619, 2656669, 3103217 and 26 more]; SLC2A9 [PMID 385176, 890964, 1701966, 2182619, 2656669, 3103217 and 26 more]; SLC3A1 [PMID 385176, 890964, 8528071]; SLC3A2 [PMID 385176, 890964, 8528071]; SLC5A1 [PMID 385176, 890964, 2490366, 8063771, 8528071, 11024018 and 2 more]; SLC5A10 [PMID 385176, 890964, 1372904, 1415574, 7537337, 7789985 and 6 more].
LYZL1 catalyses a step that follows the step catalysed by SLC5A12 [PMID 385176, 890964, 1372904, 1415574, 7537337, 7789985 and 6 more]; SLC5A2 [PMID 385176, 890964, 1372904, 1415574, 7537337, 7789985 and 6 more]; SLC5A3 [PMID 385176, 890964, 1372904, 1415574, 7537337, 7789985 and 6 more]; SLC5A9 [PMID 385176, 890964, 1372904, 1415574, 7537337, 7789985 and 6 more]; SLC7A9 [PMID 385176, 890964, 8528071]; TREH [PMID 385176, 890964, 8528071, 9427547, 12065209].
LYZL1 catalyses a step that precedes the step catalysed by AMY1A [PMID 385176, 890964, 8528071]; AMY1B [PMID 385176, 890964, 8528071]; AMY1C [PMID 385176, 890964, 8528071]; AMY2A [PMID 385176, 890964, 8528071]; AMY2B [PMID 385176, 890964, 8528071]; FASN [PMID 385176, 890964, 3109378, 8528071]; MGAM [PMID 385176, 890964, 3143729, 8528071]; SLC2A1 [PMID 385176, 890964, 1701966, 2182619, 2656669, 3103217 and 26 more]; SLC2A10 [PMID 385176, 890964, 1701966, 2182619, 2656669, 3103217 and 26 more]; SLC2A11 [PMID 385176, 890964, 1701966, 2182619, 2656669, 3103217 and 26 more]; SLC2A12 [PMID 385176, 890964, 1701966, 2182619, 2656669, 3103217 and 26 more]; SLC2A14 [PMID 385176, 890964, 1701966, 2182619, 2656669, 3103217 and 26 more]; SLC2A2 [PMID 385176, 890964, 1701966, 2182619, 2656669, 3103217 and 26 more]; SLC2A3 [PMID 385176, 890964, 1701966, 2182619, 2656669, 3103217 and 26 more]; SLC2A4 [PMID 385176, 890964, 1701966, 2182619, 2656669, 3103217 and 26 more]; SLC2A6 [PMID 385176, 890964, 1701966, 2182619, 2656669, 3103217 and 26 more]; SLC2A7 [PMID 385176, 890964, 1701966, 2182619, 2656669, 3103217 and 26 more]; SLC2A8 [PMID 385176, 890964, 1701966, 2182619, 2656669, 3103217 and 26 more]; SLC2A9 [PMID 385176, 890964, 1701966, 2182619, 2656669, 3103217 and 26 more]; SLC5A1 [PMID 385176, 890964, 2490366, 8063771, 8528071, 11024018 and 4 more]; SLC5A10 [PMID 385176, 890964, 1372904, 1415574, 7537337, 7789985 and 6 more]; SLC5A12 [PMID 385176, 890964, 1372904, 1415574, 7537337, 7789985 and 6 more]; SLC5A2 [PMID 385176, 890964, 1372904, 1415574, 7537337, 7789985 and 6 more]; SLC5A3 [PMID 385176, 890964, 1372904, 1415574, 7537337, 7789985 and 6 more]; SLC5A9 [PMID 385176, 890964, 1372904, 1415574, 7537337, 7789985 and 6 more].
LYZL1 controls consumption of D-glucopyranose [PMID 385176, 890964, 8528071]; Maltohexaose [PMID 385176, 890964, 8528071]; Maltononaose [PMID 890964, 8528071]; Maltotetraose [PMID 385176, 890964, 8528071]; alpha-maltotriose [PMID 385176, 890964, 8528071]; maltoheptaose [PMID 385176, 890964, 8528071]; maltopentaose [PMID 385176, 890964, 8528071].
LYZL1 controls production of D-glucopyranose [PMID 385176, 890964, 8528071]; Maltohexaose [PMID 385176, 890964, 8528071]; Maltononaose [PMID 890964, 8528071]; Maltotetraose [PMID 385176, 890964, 8528071]; alpha-maltotriose [PMID 385176, 890964, 8528071]; maltoheptaose [PMID 385176, 890964, 8528071]; maltopentaose [PMID 385176, 890964, 8528071].